Increased, Plasma tyrosine
Key event 775, AOP-Wiki

Level of organisation: Tissue
Organ: blood plasma
Component: object tyrosine (CHEBI:18186), action increased
Upstream events: Inhibition, 4-hydroxyphenyl-pyruvate dioxygenase (HPPD) enzyme
Downstream events: Increase, Cytotoxicity (corneal cells)

Part of:
- HPPD inhibition leading to corneal papillomas and carcinomas (in rat) (AOP 114, as key event)